Pathway: molybdopterin biosynthesis
Organism: Helicobacter pylori (strain Shi470)

Class: Cofactor biosynthesis

Member: Cyclic pyranopterin monophosphate synthase, gene moaC (HPSH_02825), UniProt B2UT33, EC 4.6.1.17
  (8S)-3',8-cyclo-7,8-dihydroguanosine 5'-triphosphate = cyclic pyranopterin phosphate + diphosphate [RHEA:49580]
  Evidence for the pathway: by sequence model
